Relations of Homo sapiens DNASE2B in Comparative Toxicogenomics Database, through Pathway Commons
Gene-to-gene relations here were derived automatically, often by joining two papers through a shared chemical. They need not mean that one gene acts on the other.

DNASE2B is affected by 17beta-hydroxy-5alpha-androstan-3-one [PMID 29581250]; 2,3,7,8-tetrachlorodibenzodioxine [PMID 21802500]; CGP 52608 [PMID 28238834]; aflatoxin B1 [PMID 27153756]; benzo[a]pyrene [PMID 20064835, 21802500]; bisphenol A [PMID 31601247].
DNASE2B is in a complex with RORA.